EXOC8: pathway-derived functional interactions
Reactome functional interaction network. Organism: Homo sapiens.

EXOC8 is acted on by [activation, same complex, shared input] RAB11A, RAB8A.
EXOC8 is acted on by [activation] C2CD5, MYH9, MYO5A, RAB10, RAB13, RAB14, RAC1, RHOQ.
EXOC8 is acted on by [catalysis, same complex, shared input] MYO1C, RALA.
EXOC8 is functionally linked, without direction, to [same complex, same reaction] CALM3.
EXOC8 is functionally linked, without direction, to [same complex, shared input] ASAP1, CNGA2, CNGA4, CNGB1, EXOC1, EXOC2, EXOC3, EXOC4, EXOC5, EXOC6, EXOC7, PKD1, RAB11FIP3, RAB3IP, RHO.